MNXR185408: reaction in the MetaNetX namespace

Reaction: all-trans-retinol (MNXM1363773) + Fatty-Acids (MNXM728578) = Dietary-retinyl-esters (MNXM728437) + H2O (WATER)
Not balanced or not checked.

The same reaction in each source database:
- ModelSEED rxn43857: H2O + Dietary-retinyl-esters = H+ + Retinol + Fatty-Acids
